One subsystem of OptFlux repository model iCyc792, a genome-scale metabolic model of an organism that the file does not name: 1 reaction and 3 genes.
The model file names no subsystems; reactions are grouped by the subsystem or pathway that their identifiers have in BiGG, VMH, KEGG or MetaCyc, so a group may be only a fragment of its pathway.

- Phosphoenolpyruvate + Glycerone → Pyruvate + Glycerone-phosphate in the cytosol. Phosphoenolpyruvate:glycerone phosphotransferase (EC 2.7.1.121), encoded by (PCC7424_4780) and (PCC7424_4921) and (PCC7424_4782).

Genes: PCC7424_4780, PCC7424_4921, PCC7424_4782

Subsystem: glycerol degradation V